turmeric extract
Homo sapiens, Comparative Toxicogenomics Database, MeSH C012596

Turmeric extract results in increased expression of mRNA:
- UGT1A1, UGT1A6 (PMID 16819192)

Interactions in context:
- ABCB1 affects the susceptibility to turmeric extract (PMID 15476675)
- turmeric extract inhibits the reaction [APP protein binds to APP protein] (PMID 19715544)
